Published model iRS1597: Cyanoamino acid metabolism
Organism: Arabidopsis thaliana
9 reactions and 7 genes.
The model file names no subsystems; reactions are grouped by the subsystem or pathway that their identifiers have in BiGG, VMH, KEGG or MetaCyc, so a group may be only a fragment of its pathway.

1. Mandelonitrile benzaldehyde-lyase (cyanide-forming)
   Cyanide + Benzaldehyde <=> Mandelonitrile  (cytoplasm)
   Genes: AT1G73050

2. 4-Hydroxymandelonitrile hydroxybenzaldehyde-lyase
   Cyanide + 4-Hydroxybenzaldehyde <=> (S)-4-Hydroxymandelonitrile  (cytoplasm)
   Genes: SCPL27 [AT3G07990]

3. Cysteine hydrogen-sulfide-lyase (adding HCN)
   Cyanide + Cysteine <=> H+ + Hydrogen sulfide + 3-Cyano-L-alanine  (cytoplasm)
   Genes: CYSC1 [AT3G61440]

4. L-cysteine hydrogen-sulfide-lyase (adding HCN)
   H+ + Hydrogen sulfide + 3-Cyano-L-alanine <=> L-Cysteine + Hydrogen cyanide  (cytoplasm)
   Genes: CYSC1 [AT3G61440]

5. gamma-Glutamyl-beta-aminopropiononitrile amidohydrolase
   DL-Glutamate + 3-Cyano-L-alanine => H2O + CO2 + gamma-Glutamyl-beta-aminopropiononitrile  (cytoplasm)
   Genes: GGT1 [AT4G39640]

6. alpha-Aminopropiononitrile aminohydrolase
   2 H2O + alpha-Aminopropiononitrile => NH3 + Alanine  (cytoplasm)
   Genes: NIT2 [AT3G44300] or NIT3 [AT3G44320] or NIT4 [AT5G22300]

7. (5-Glutamyl)-peptide:amino-acid 5-glutamyltransferase
   H2O + gamma-Glutamyl-beta-cyanoalanine => L-Glutamate + 2 H+ + 3-Cyano-L-alanine  (cytoplasm)
   Genes: GGT1 [AT4G39640]

8. gamma-Amino-gamma-cyanobutanoate aminohydrolase
   2 H2O + gamma-Amino-gamma-cyanobutanoate => NH3 + DL-Glutamate  (cytoplasm)
   Genes: NIT2 [AT3G44300] or NIT3 [AT3G44320] or NIT4 [AT5G22300]

9. L-asparagine hydro-lyase (3-cyanoalanine-forming)
   L-Asparagine => H2O + 3-Cyano-L-alanine  (cytoplasm)